Relations of Homo sapiens OR2M2 in Comparative Toxicogenomics Database, through Pathway Commons
This database curates links between chemicals and genes. Its gene-to-gene pairs are inferred by rule, often only because both genes are linked to the same chemical, so the cited papers may not show a direct effect.

OR2M2 is affected by CGP 52608 [PMID 28238834]; benzo[a]pyrene [PMID 27901495]; bisphenol F [PMID 31601247]; fulvestrant [PMID 31601247]; valproic acid [PMID 29154799].
OR2M2 is in a complex with RORA.